Automatic matches of the figure's words to Homo sapiens gene names (unchecked): MT-CO2, MMP1, MMP3

Caption: Acceleration of premature skin aging by DPE via NADPH) oxidases-mediated C1P pathway.
Paper: Diesel Particulate Extract Accelerates Premature Skin Aging in Human Fibroblasts via Ceramide-1-Phosphate-Mediated Signaling Pathway. Kyong-Oh Shin, et al. Int J Mol Sci. 2022 Mar;23(5):2691. PMC8910364, F9
Pathway figure: Diesel Particulate Extract Accelerates Premature Skin Aging in Human Fibroblasts via Ceramide-1-Phosphate-Mediated Signaling Pathway
